3 reactions in ModelSEED biochemistry, ordered through shared intermediates.

1. 2-trans,6-trans-farnesyl-diphosphate diphosphate-lyase [(1E,4S,5E,7R)-germacra-1(10),5-dien-11-ol-forming] (rxn07462): H2O + Farnesyldiphosphate => PPi + Germacradienol. EC 4.2.3.22
2. germacradienol lyase (rxn25599): Germacradienol <=> Acetone + (1S,4aS,8aS)-1,4a-dimethyl-1,2,3,4,4a,5,6,8a-octahydronaphthalene. EC 4.1.99.16
3. geosmin synthase (rxn25600): Geosmin => H2O + (1S,4aS,8aS)-1,4a-dimethyl-1,2,3,4,4a,5,6,8a-octahydronaphthalene. EC 4.1.99.16

These steps belong to the MetaCyc pathway geosmin biosynthesis.
Classes: Sesquiterpenoid Biosynthesis; Terpenoid Biosynthesis; Secondary Metabolite Biosynthesis